heptaketide pyrone intermediate (cpd23002) in ModelSEED biochemistry

formula C14H10O6, charge -2, mass 276.0; SMILES Cc1cc([O-])cc2oc(CC(=O)CC(=O)[O-])cc(=O)c12; InChIKey QIINDYLWHQVGEZ-UHFFFAOYSA-L

MetaCyc CPD-11566

Formed in:
- heptaketide pyrone => H+ + heptaketide pyrone intermediate (rxn21085)
Consumed in:
- H+ + heptaketide pyrone intermediate => CO2 + 2-acetonyl-7-hydroxy-5-methylchromone (rxn21086)